Network: Post-translational modifications of RIG-I and MDA5
KEGG network element N01564, Homo sapiens
Type: Reference

Definition:
RNF125 -| (RIGI,MDA5)

Steps:
Step 1: RNF125 inhibits (RIGI,MDA5) (RIGI, IFIH1).

Genes:
RNF125; ring finger protein 125 (GeneID 54941)
RIGI; RNA sensor RIG-I (GeneID 23586)
IFIH1; interferon induced with helicase C domain 1 (GeneID 64135)

Network maps:
RLR signaling (nt06519)

Pathways:
RIG-I-like receptor signaling pathway (hsa04622)

References:
Rehwinkel J and Gack MU. RIG-I-like receptors: their regulation and roles in RNA sensing. Nat Rev Immunol 20:537-551 (2020) PMID:32203325
